Antimicrobial Cationic Peptides
Bombus impatiens, Comparative Toxicogenomics Database, MeSH D023181

Effects on cell and tissue processes:
- [imidacloprid results in increased antimicrobial peptide biosynthetic process] which results in increased chemical synthesis of Antimicrobial Cationic Peptides, in Body Regions (PMID 28322347)
